Candidate Homo sapiens genes, from OCR of the figure and alias matching: CRHR1, PPRC1, GPR162

Caption: Schematic proposing a circuit model of CRF/NE signaling effects on startle reactivity. In this model, CRF1 receptor activation modulates startle by activating two pathways that converge at the nucleus reticularis pontis caudalis (PRC) of the startle circuit. One pathway is the LC-PRC pathway which requires NE release and α1 receptor activation at the PRC. The second pathway, the BNST-PRC pathway, involves CRF1 receptor activation of glutamatergic neurons projecting to the PRC. See text for additional details. Abbreviations: CRF – corticotropin releasing factor; NE – norepinephrine; LC - locus coeruleus; BNST – bed nucleus stria terminalis; GLU – glutamate; PRC: nucleus reticularis pontis caudalis
Paper: Corticotropin-releasing factor and noradrenergic signaling exert reciprocal control over startle reactivity. Jodi E. Gresack, et al. Int J Neuropsychopharmacol. ;14(9):1179-1194. PMC3601827, F5
Pathway figure: Schematic proposing a circuit model of CRF/NE signaling effects on startle reactivity
